OXGR1
Organism: Homo sapiens
Identifier: Q96P68
Protein name: 2-oxoglutarate receptor 1

Regulation collected from pathway and interaction resources:
51 acts on OXGR1 [Guide2Pharma; PMID 15141213, 23396314]

Intercellular roles and location: cell surface, extracellular, plasma membrane, plasma membrane transmembrane, receptor, transmembrane